# The Nitrogen Fixation Complex, FixABCX (FixABCX) Family (TC 3.D.12)

Transporter Classification Database family. Class 3: Primary Active Transporters; subclass 3.D: Oxidoreduction-driven transporters. 1 transport systems.

3.D.12.1.1  The FixABCX electron flow complex where FixA and FixB are soluble proteins of 283 and 365 aas, respectively, while FixC is a membrane protein of 433 aas and 1 - 8 TMSs (see family description), and FixX is a ferridoxin-like protein of 96 aas. FixC shows limited similarity to proteins in TC families 3.A.10 and 3.D.7, and FixX shows similarity to proteins in families 3.D.6, 7 and 8 as well as 5.A.3. Homologues of FixC are annotated as (1) N2 fixation protein, FixC, (2) FAD-dependent monooxygenase, (3) FAD-binding protein, and (4) electron transfer flavoprotein quinone oxidoreductase.
  Example: FixABCX of Rhodospirillum rubrum
  Substrates: electron
  Proteins: Q6US85 - Protein FixC - Rhodospirillum rubrum; Q6US87 - FixA - Rhodospirillum rubrum; Q6US86 - FixB - Rhodospirillum rubrum; Q6US84 - Ferredoxin-like protein - Rhodospirillum rubrum